Category: Enterovirus Infections
Organism: Homo sapiens
Source: DisGeNet, disease

Members (6):
- COG1, COG5, MGAT5, SLC22A4, ST3GAL1, ST3GAL4